The Artificial Nuclear Pore Complex FG-NUP (FG-NUP) Family (TC 1.D.185)
============================================================

Transporter Classification Database family. Class 1: Channels/Pores; subclass 1.D: Non-Ribosomally Synthesized Channels.

The Artificial Nuclear Pore Complex FG-NUP (FG-NUP) Family Nuclear Pore Complexes (NPCs) regulate bidirectional transport between the nucleus and the cytoplasm. FG nucleoporins (FG Nups) are intrinsically disordered proteins and are the putative regulators of nucleocytoplasmic transport. They allow fast, yet selective, transport of molecules through the nuclear pore complex. Intrinsically disordered FG-Nups line the NPC lumen and form a selective barrier, where transport of most proteins is inhibited whereas specific transporter proteins pass freely (Fragasso et al. 2021). The mechanism underlying selective transport through the NPC is not known. Fragasso et al. 2021 reconstituted the selective behaviour of the NPC bottom-up by introducing a rationally designed artificial FG-Nup that mimics natural Nups. They measured selective binding of the artificial FG-Nup brushes to the transport receptor Kap95 over cytosolic proteins such as BSA. Solid-state nanopores with the artificial FG-Nups lining their inner walls supported fast translocation of Kap95 while blocking BSA, thus demonstrating selectivity. Coarse-grained molecular dynamics simulations highlighted the formation of a selective meshwork with densities comparable to native NPCs. These findings reveal that simple design rules can recapitulate the selective behaviour of native FG-Nups and demonstrate that no specific spacer sequence nor a spatial segregation of different FG-motif types are needed to create selective NPCs.